Organism: Candida albicans
Category: Metabolic

## Compounds and other labels in the diagram
1,2-Diacyl-sn-glycerol

Pathway: Urea Cycle 55555 1657450604 (PW127035)